Organism: Escherichia coli (strain K12)

Member: Putative polysaccharide export protein Wza, gene wza (b2062), UniProt P0A930
  Location: Cell outer membrane; Multi-pass membrane protein
  Function: Probably involved in the export of the extracellular polysaccharide colanic acid from the cell to medium.
Member: Low molecular weight protein-tyrosine-phosphatase Wzb, gene wzb (b2061), UniProt P0AAB2, EC 3.1.3.48
  O-phospho-L-tyrosyl-[protein] + H2O = L-tyrosyl-[protein] + phosphate [RHEA:10684] PMID:10348860
Member: Tyrosine-protein kinase wzc, gene wzc (b2060), UniProt P76387, EC 2.7.10.-
  L-tyrosyl-[protein] + ATP = O-phospho-L-tyrosyl-[protein] + ADP + H(+) [RHEA:10596]
  Regulation: Dephosphorylated and activated by wzb.
  Location: Cell inner membrane; Multi-pass membrane protein
  Function: Required for the extracellular polysaccharide colanic acid synthesis. The autophosphorylated form is inactive. Probably involved in the export of colanic acid from the cell to medium. Phosphorylates udg.

Pathway: exopolysaccharide biosynthesis (glycan metabolism) in Escherichia coli (strain K12).
